Text mining of the figure suggests these Homo sapiens genes: GNAS, LYST, TBX1, GRB10, SELENON, COMT, SERPINA1, NARS1, SYP, REG3A, ASAP2, MRPS30, PAPOLA, PDAP1, TUSC2, ASAP1, FBN1, TNIP1, ERF, ETF1, XK, NLRP1, RRAS2, SND1, CDKN2A

Caption: Regulatory network generated by triple-gene mutual interaction (TGMI) (A) and sparse partial least squares (SPLS) (B) for the Arabidopsis thaliana flavanone, flavonol and anthocyannin biosynthesis pathway using the microarray data generated from hypocotyledonous stem tissues. The green nodes represent pathway genes. All other nodes are the top 50 transcription factors that have the highest connectivity to pathway genes regardless of their colors. The light coral nodes represent positive known TFs of flavanone, flavonol and anthocyannin biosynthesis pathway while the red edges are to show the connections of a true positive known pathway regulator with pathway genes.
Paper: Identification of biological pathway and process regulators using sparse partial least squares and triple-gene mutual interaction. Junyan Hong, et al. Sci Rep. 2021;11:13174. PMC8222328, F1
Pathway figure: Identification of biological pathway and process regulators using sparse partial least squares and triple-gene mutual interaction
